Ortholog: neuronal PAS domain-containing protein 4
KEGG ortholog K26457
Symbol: NPAS4

Functional classification:
KEGG Orthology (KO) > Brite Hierarchies > Protein families: genetic information processing > Transcription factors
Transcription factors > Eukaryotic type > Basic helix-loop-helix (bHLH) > Factors with PAS domain

Genes in model organisms:
Homo sapiens (human): NPAS4
Mus musculus (house mouse): Npas4
Drosophila melanogaster (fruit fly): dysf
Caenorhabditis elegans (nematode): cky-1
Rattus norvegicus (rat): Npas4
Danio rerio (zebrafish): npas4b, npas4l, npas4a

References:
Bloodgood BL et al. The activity-dependent transcription factor NPAS4 regulates domain-specific inhibition. Nature 503:121-5 (2013) doi:10.1038/nature12743
Ooe N et al. Identification of a novel basic helix-loop-helix-PAS factor, NXF, reveals a Sim2 competitive, positive regulatory role in dendritic-cytoskeleton modulator drebrin  gene expression. Mol Cell Biol 24:608-16 (2004) doi:10.1128/MCB.24.2.608-616.2004
